DHCR7
Type: protein
Organism: Homo sapiens
Identifier: Q9UBM7
Protein name: 7-dehydrocholesterol reductase

Targets:
DHCR7 up-regulates the quantity of cholesterol (small molecule) by chemical modification. PMID 9634533
DHCR7 down-regulates the quantity of cholesta-5,7-dien-3beta-ol (small molecule) by chemical modification. PMID 9634533